Reaction: 1-(3,4-dihydroxyphenyl)-3-(3-C-glucosyl-2,4,6-trihydroxyphenyl)propane-1,3-dione (MNXM1364791) + H(+) (MNXM1) = orientin (MNXM741608) + H2O (WATER)
Mass and charge balanced.

The same reaction in each source database:
- MetaCyc: 1-(3,4-dihydroxyphenyl)-3-(3-C-glucosyl-2,4,6-trihydroxyphenyl)propane-1,3-dione => orientin + H2O

Names: 2-hydroxyeriodictyol 8C-glucoside dehydratase
EC numbers: 4.2.1.M14
Source identifiers: MetaCyc RXN-14082
MetaNetX MNXR196751
